Target: dihydropyrimidine dehydrogenase
Class: enzyme
Family: Nucleotide turnover
Genes: human DPYD; mouse Dpyd; rat Dpyd

Ligands:
- RO0094889 (inhibitor, inhibition; human; PMID 12617910)